H2-DMa (MGI:MGI:95921)
Organism: Mus musculus
Type: Gene Ontology causal activity model

Annotated activities:
- H2-DMa acts causally upstream of or within protein folding [PMID 11148202]
- H2-DMa acts causally upstream of or within inner ear development [PMID 21795542]
- H2-DMa acts causally upstream of or within antigen processing and presentation of exogenous peptide antigen via MHC class II [PMID 11714799]
- H2-DMa acts causally upstream of or within protein transport [PMID 8890155]
- H2-DMa acts causally upstream of or within positive regulation of immune response [PMID 11714799]
- H2-DMa acts causally upstream of or within protein-containing complex assembly [PMID 7985028]
- H2-DMa acts causally upstream of or within immunoglobulin mediated immune response [PMID 11714799]
- H2-DMa acts causally upstream of or within antigen processing and presentation [PMID 11148202]
- H2-DMa acts causally upstream of or within positive regulation of T cell differentiation [PMID 9432982]
- H2-DMa acts causally upstream of or within positive thymic T cell selection [PMID 8598041]
- H2-DMa has protein binding; input H2-DMb2 [PMID 9768758]
Other statements:
- H2-DMa (located in endosome membrane) [PMID 7985028]
- H2-DMa (located in intracellular anatomical structure) [PMID 9492004]
- H2-DMa (located in late endosome) [PMID 7584146]
- H2-DMa (located in lysosomal membrane) [PMID 7985028]
- H2-DMa (located in lysosome (part of B cell)) [PMID 11854359]
- H2-DMa (located in lysosome) [PMID 7584146]
- H2-DMa (located in multivesicular body (part of B cell)) [PMID 11854359]